AMP biosynthesis via salvage pathway in Coxiella burnetii (strain RSA 493 / Nine Mile phase I)

Class: Purine metabolism

Sub-pathway: AMP from ADP
Step 1 of 1: Adenylate kinase, gene adk (CBU_0454), UniProt Q83E75, EC 2.7.4.3
  AMP + ATP = 2 ADP [RHEA:12973]
  Location: Cytoplasm
  Function: Catalyzes the reversible transfer of the terminal phosphate group between ATP and AMP. Plays an important role in cellular energy homeostasis and in adenine nucleotide metabolism.
  Evidence for the pathway: by sequence model
